itaconate biosynthesis I in Escherichia coli DH1
Subsystem of iECDH1ME8569_1439, a genome-scale metabolic model of Escherichia coli DH1. It holds 1 reaction.
The model file names no subsystems; reactions are grouped by the subsystem or pathway that their identifiers have in BiGG, VMH, KEGG or MetaCyc, so a group may be only a fragment of its pathway.

Boundary reactions, extracellular space, leaves the system: Cis-Aconitate.